Organism: Staphylococcus haemolyticus (strain JCSC1435)

Member: PTS system MurNAc-GlcNAc-specific EIIBC component, gene SH0741, UniProt Q4L8H5, EC 2.7.1.-
  N-acetyl-beta-D-muramate-(1->4)-N-acetyl-D-glucosamine(out) + N(pros)-phospho-L-histidyl-[protein] => 6-phospho-N-acetyl-beta-D-muramate-(1->4)-N-acetyl-D-glucosamine(in) + L-histidyl-[protein] [RHEA:66784]
  Location: Cell membrane; Multi-pass membrane protein
  Evidence for the pathway: by similarity

Pathway: peptidoglycan recycling (cell wall biogenesis) in Staphylococcus haemolyticus (strain JCSC1435).
